EC 3.4.24.B14: neprilysin-2 (BRENDA) (part 2 of 2)
Reaction: proteolytic degradation of proteins

Protein in Drosophila melanogaster: studied in [Thomas 2005, Bland 2007]; Nep2 (Q9XZ01) [Bland 2009]
Natural substrates and products in Drosophila melanogaster: NEP2 plays a role in renal function and spermatogenesis [Thomas 2005]
Substrates and products in Drosophila melanogaster: locustatachykinin 1 + H2O -> ? [Thomas 2005]; Drosophila tachykinin-1 + H2O -> APTSS + FIGMR-amide (3% activity compared to Locusta tachykinin-1) [Bland 2007]; Drosophila tachykinin-2 + H2O -> APLAFYG + Leu-Arg-amide (33% activity compared to Locusta tachykinin-1) [Bland 2007]; Drosophila tachykinin-3 + H2O -> APTG + FTGMR-amide (1% activity compared to Locusta tachykinin-1) [Bland 2007]; Drosophila tachykinin-4 + H2O -> APVNS + FVGMR-amide (8% activity compared to Locusta tachykinin-1) [Bland 2007]; Drosophila tachykinin-5 + H2O -> APNG + FLGMR-amide (2% activity compared to Locusta tachykinin-1) [Bland 2007]; Drosophila tachykinin-6 + H2O -> QQR + Phe + ADFNSKFVAVR-amide (17% activity compared to Locusta tachykinin-1) [Bland 2007]; Locusta tachykinin-1 + H2O -> GPSGFYG + Val-amide (100% activity) [Bland 2007]; GPSGFYGVR-NH2 + H2O -> GPSGFYG + VR-NH2 [Bland 2009]
Inhibitors (-) in Drosophila melanogaster: thiorphan (weak inhibition) [Thomas 2005]; phosphoramidon [Bland 2007]; thiorphan [Bland 2007]
IC50 in Drosophila melanogaster: 0.0005 mM for thiorphan (membrane-bound enzyme, in 0.1 M HEPES, 0.01 mM captopril, at pH 7 and 35°C) [Bland 2007]; 0.002 mM for phosphoramidon (soluble enzyme, in 0.1 M HEPES, 0.01 mM captopril, at pH 7 and 35°C) [Bland 2007]; 0.003 mM for phosphoramidon (membrane-bound enzyme, in 0.1 M HEPES, 0.01 mM captopril, at pH 7 and 35°C) [Bland 2007]; 0.08 mM for thiorphan (soluble enzyme, in 0.1 M HEPES, 0.01 mM captopril, at pH 7 and 35°C) [Bland 2007]
Localisation in Drosophila melanogaster: soluble [Thomas 2005]; cytoplasm [Bland 2007]; membrane [Bland 2007]
Source tissue in Drosophila melanogaster: malpighian tubule [Thomas 2005, Bland 2007]; testis (expressed in cyst cells that surround the elongating spermatid bundles in adult testis) [Thomas 2005]; embryo [Bland 2007]
Post-translational modification in Drosophila melanogaster: glycoprotein [Bland 2007]
Molecular weight in Drosophila melanogaster: 83000 Da (deglycosylated enzyme, SDS-PAGE) [Bland 2007]; 100000 Da (soluble enzyme, SDS-PAGE) [Bland 2007]
pH optimum in Drosophila melanogaster: 7-7.5 [Bland 2007]
pH stability in Drosophila melanogaster: 6.5-8 (activity is drastically reduced below pH 6.5 and above pH 8.0) [Bland 2007]
Cloning in Drosophila melanogaster: expression in Drosophila melanogaster S2 cells [Thomas 2005]; expressed in S2 cells [Bland 2007]
Purification in Drosophila melanogaster: Phenyl-Sepharose column chromatography and HiTrap Q HP column chromatography [Bland 2007]
Names used in Drosophila melanogaster: NEP2 [Thomas 2005, Bland 2007]

Protein in Drosophila melanogaster OregonR: studied in [Bland 2007]
Substrates and products in Drosophila melanogaster OregonR: Drosophila tachykinin-1 + H2O -> APTSS + FIGMR-amide (3% activity compared to Locusta tachykinin-1) [Bland 2007]; Drosophila tachykinin-2 + H2O -> APLAFYG + Leu-Arg-amide (33% activity compared to Locusta tachykinin-1) [Bland 2007]; Drosophila tachykinin-3 + H2O -> APTG + FTGMR-amide (1% activity compared to Locusta tachykinin-1) [Bland 2007]; Drosophila tachykinin-4 + H2O -> APVNS + FVGMR-amide (8% activity compared to Locusta tachykinin-1) [Bland 2007]; Drosophila tachykinin-5 + H2O -> APNG + FLGMR-amide (2% activity compared to Locusta tachykinin-1) [Bland 2007]

References:
[Thomas 2005] Thomas, J.E.; Rylett, C.M.; Carhan, A.; Bland, N.D.; Bingham, R.J.; Shirras, A.D.; Turner, A.J.; Isaac, R.E. Drosophila melanogaster NEP2 is a new soluble member of the neprilysin family of endopeptidases with implications for reproduction and renal function (2005), Biochem. J., 386, 357-366.
[Bland 2007] Bland, N.D.; Thomas, J.E.; Audsley, N.; Shirras, A.D.; Turner, A.J.; Isaac, R.E. Expression of NEP2, a soluble neprilysin-like endopeptidase, during embryogenesis in Drosophila melanogaster (2007), Peptides, 28, 127-135.
[Bland 2009] Bland, N.D.; Robinson, P.; Thomas, J.E.; Shirras, A.D.; Turner, A.J.; Isaac, R.E. Locomotor and geotactic behavior of Drosophila melanogaster over-expressing neprilysin 2 (2009), Peptides, 30, 571-574.